# Ethylbenzene degradation
KEGG reference pathway map00642
Class: Metabolism > Xenobiotics biodegradation and metabolism

Reactions
* Ethylbenzene => Styrene. Reaction R05424: Ethylbenzene <=> Styrene + 2 H+ [EC 1.14.12.12]. Catalysed by naphthalene 1,2-dioxygenase ferredoxin component (nahAb, nagAb, K14578); naphthalene 1,2-dioxygenase subunit alpha (nahAc, ndoB, K14579); naphthalene 1,2-dioxygenase subunit beta (nahAd, ndoC, K14580); naphthalene 1,2-dioxygenase ferredoxin reductase component (nahAa, nagAa, K14581).
* Ethylbenzene => (S)-1-Phenylethanol. Reaction R05425: Ethylbenzene + Oxygen + NADH + H+ <=> (S)-1-Phenylethanol + NAD+ + H2O [EC 1.14.12.12]. Catalysed by naphthalene 1,2-dioxygenase ferredoxin component (nahAb, nagAb, K14578); naphthalene 1,2-dioxygenase subunit alpha (nahAc, ndoB, K14579); naphthalene 1,2-dioxygenase subunit beta (nahAd, ndoC, K14580); naphthalene 1,2-dioxygenase ferredoxin reductase component (nahAa, nagAa, K14581).
* (S)-1-Phenylethanol => Acetophenone. Reaction R05352: (S)-1-Phenylethanol + NAD+ <=> Acetophenone + NADH + H+ [EC 1.1.1.311]. Catalysed by (S)-1-phenylethanol dehydrogenase (ped, K14746).
* Acetophenone => 2-Hydroxyacetophenone. Reaction R05427: 2 Acetophenone + Oxygen <=> 2 2-Hydroxyacetophenone [EC 1.14.12.12]. Catalysed by naphthalene 1,2-dioxygenase ferredoxin component (nahAb, nagAb, K14578); naphthalene 1,2-dioxygenase subunit alpha (nahAc, ndoB, K14579); naphthalene 1,2-dioxygenase subunit beta (nahAd, ndoC, K14580); naphthalene 1,2-dioxygenase ferredoxin reductase component (nahAa, nagAa, K14581).
* Acetophenone => 3-Oxo-3-phenylpropanoate. Reaction R05453: 2 ATP + Acetophenone + HCO3- + H2O + H+ <=> 2 ADP + 2 Orthophosphate + 3-Oxo-3-phenylpropanoate [EC 6.4.1.8]. Catalysed by acetophenone carboxylase (apc, K10701).
* 3-Oxo-3-phenylpropanoate => Benzoylacetyl-CoA. Reaction R05452: 3-Oxo-3-phenylpropanoate + CoA + ATP <=> Diphosphate + Benzoylacetyl-CoA + AMP [EC 6.2.1.-]. Catalysed by benzoylacetate-CoA ligase (bal, K14747).
* Benzoylacetyl-CoA => Acetyl-CoA + Benzoyl-CoA. Reaction R05506: Benzoylacetyl-CoA + CoA <=> Benzoyl-CoA + Acetyl-CoA [EC 2.3.1.16, 2.3.1.-]. Catalysed by acetyl-CoA acyltransferase (fadA, fadI, K00632). Genes: E. coli fadI, fadA.
* (S)-1-Phenylethanol => Acetophenone. Reaction R05426: (S)-1-Phenylethanol + Oxygen + NADH + H+ <=> Acetophenone + NAD+ + 2 H2O [EC 1.14.12.12]. Catalysed by naphthalene 1,2-dioxygenase ferredoxin component (nahAb, nagAb, K14578); naphthalene 1,2-dioxygenase subunit alpha (nahAc, ndoB, K14579); naphthalene 1,2-dioxygenase subunit beta (nahAd, ndoC, K14580); naphthalene 1,2-dioxygenase ferredoxin reductase component (nahAa, nagAa, K14581).
* Ethylbenzene => cis-1,2-Dihydro-3-ethylcatechol. Reaction R05440: Ethylbenzene + Oxygen + NADH + H+ <=> cis-1,2-Dihydro-3-ethylcatechol + NAD+ [EC 1.14.12.-]. Catalysed by ethylbenzene dioxygenase subunit alpha (etbAa, K14748); ethylbenzene dioxygenase subunit beta (etbAb, K14749); ethylbenzene dioxygenase ferredoxin component (etbAc, K14750).
* cis-1,2-Dihydro-3-ethylcatechol => 3-Ethylcatechol. Reaction R05313: cis-1,2-Dihydro-3-ethylcatechol + NAD+ <=> 3-Ethylcatechol + NADH + H+ [EC 1.3.1.66]. Enzyme: cis-dihydroethylcatechol dehydrogenase.
* 3-Ethylcatechol => 2-Hydroxy-6-oxo-octa-2,4-dienoate. Reaction R05416: 3-Ethylcatechol + Oxygen <=> 2-Hydroxy-6-oxo-octa-2,4-dienoate + H+ [EC 1.13.11.-]. Catalysed by 2,3-dihydroxyethylbenzene 1,2-dioxygenase (etbC, K14751).
* 2-Hydroxy-6-oxo-octa-2,4-dienoate => 2-Hydroxy-2,4-pentadienoate + Propanoate. Reaction R05366: 2-Hydroxy-6-oxo-octa-2,4-dienoate + H2O <=> 2-Hydroxy-2,4-pentadienoate + Propanoate [EC 3.7.1.-]. Catalysed by 2-hydroxy-6-oxo-octa-2,4-dienoate hydrolase (etbD, K18092).
* Ethylbenzene => (S)-1-Phenylethanol. Reaction R05745: Ethylbenzene + H2O + Acceptor <=> (S)-1-Phenylethanol + Reduced acceptor [EC 1.17.99.2]. Catalysed by ethylbenzene hydroxylase subunit alpha (ebdA, K10700); ethylbenzene hydroxylase subunit beta (ebdB, K17048); ethylbenzene hydroxylase subunit gamma (ebdC, K17049).

Related pathways
* Benzoate degradation (map00362)
* Pyruvate metabolism (map00620)
* Propanoate metabolism (map00640)
* Styrene degradation (map00643)

Cross-references
* UMBBD: ethb2 ethb

References
* Rabus R et al. Genes involved in the anaerobic degradation of ethylbenzene in a denitrifying bacterium, strain EbN1. Arch Microbiol 178:506-16 (2002) doi:10.1007/s00203-002-0487-2
* Rabus R et al. The genome sequence of an anaerobic aromatic-degrading denitrifying bacterium, strain EbN1. Arch Microbiol 183:27-36 (2005) doi:10.1007/s00203-004-0742-9
* PubMed ids linked to this entry: 12420173, 15551059
